Curated chemical-gene interactions, Comparative Toxicogenomics Database
Organism: Rattus norvegicus

Interactions in context:
- the compound inhibits the reaction [APP protein modified form inhibits the reaction [Nicotine results in increased secretion of Acetylcholine]] (PMID 16474004)

Compound: spiro(imidazo-(1,2-a)pyridine-3,2-indan)-2(3H)-one (MeSH C511224)
